Curated chemical-gene interactions, Comparative Toxicogenomics Database
Organism: Homo sapiens

Interactions in context:
- [Curcumin analog co-treated with the compound] inhibits the reaction [Oxygen deficiency results in increased expression of HIF1A protein] (PMID 20554536)
- [Curcumin analog co-treated with the compound] inhibits the reaction [Oxygen deficiency results in increased expression of VEGFA protein] (PMID 20554536)

Effects on cell and tissue processes:
- [Curcumin analog co-treated with the compound] inhibits the reaction [Oxygen deficiency results in increased positive regulation of blood vessel endothelial cell migration], in Human Umbilical Vein Endothelial Cells (PMID 20554536)

Compound: terpestacin (MeSH C080890)
